Radio-sensitization by nintedanib through inhibition of the ATF4/SLC7A11/GSH pathway that mediates negative regulation of ferroptosis
Nintedanib enhances tumor cell radiosensitivity by promoting ferroptosis and modulating the ATF4/SLC7A11/GSH axis. Chunya Li, et al. Cancer Biol Med. 2025 Dec 15;22(12). PMC12724300, F8

Schematic model of radio-sensitization by nintedanib through inhibition of the ATF4/SLC7A11/GSH pathway that mediates negative regulation of ferroptosis. SLC7A11 participates in the extracellular uptake of cystine and the release of glutamate, promoting the synthesis of GSH, which is an essential cofactor for cells to eliminate ROS. Excessive accumulation of ROS leads to lipid peroxidation and triggers ferroptosis. In this model, ferroptosis is presumably a balanced effect via two counteracting IR-responsive cellular pathways (pathways 1 and 2); nintedanib (pathway 3) however disrupts this balance: (1) Direct IR response (in green): IR induces ROS, which promotes lipid peroxidation and ferroptosis. (2) Adaptive IR response (in brown): IR upregulates ATF4 expression75,76, which transactivates SLC7A11 expression; this promotes SLC7A11-mediated cystine uptake into cells and GSH synthesis, thereby inhibiting ferroptosis. (3) Nintedanib (in blue), inhibits the ATF4 expression, thereby inhibiting the SLC7A11-dependent negative regulatory pathway of ferroptosis (pathway 2), and subsequently shifting the balance to promote ferroptosis and enhance radiosensitivity
